# ERCC4 mutation
KEGG variant 2072v1, Homo sapiens
Type: Loss of function
Gene: ERCC4  DNA repair endonuclease XPF

[Variations]
* mutations; OmimVar: 133520

[Networks]
* Nucleotide excision repair (nt06502)
* Interstrand crosslink repair (nt06508)

[Diseases]
* Cockayne syndrome (H00076)
* Fanconi anemia (H00238)
* Xeroderma pigmentosum (H01428)

[References]
* Kashiyama K et al. Malfunction of nuclease ERCC1-XPF results in diverse clinical manifestations and causes Cockayne syndrome, xeroderma pigmentosum, and Fanconi anemia. Am J Hum Genet 92:807-19 (2013) doi:10.1016/j.ajhg.2013.04.007
